MIBiG BGC0002723: casbene

Organism: Jatropha curcas (NCBI taxon 180498)
Biosynthetic class: terpene
Locus: GPS_020388126.1, positions 7857-18675. Evidence linking the locus to the compound: Heterologous expression
Annotation: completeness unknown, quality questionable.

Compounds
- casbene: also called casbene; C20H32, 272.2504 Da; class Diterpenoid; SMILES C/C/1=C\CC/C(=C/C2C(C2(C)C)CC/C(=C/CC1)/C)/C; bioactivity: antibacterial, antifungal; structure evidence: NMR [doi:10.1105/tpc.114.129668]; database ids pubchem:5280437

Genes, in cluster order
- LOC105629811 (NP_001292945.1): casbene synthase, chloroplastic-like. predicted role: biosynthetic; domains Terpene_synth, Terpene_synth_C
- LOC105629821 (XP_012066853.1): casbene synthase, chloroplastic. predicted role: biosynthetic; domains Terpene_synth, Terpene_synth_C

References: PMID 25172144, doi:10.1105/tpc.114.129668, doi:10.1006/abbi.1996.0559